L-Tryptophan + L-Histidine <=> Histidyltryptophyldiketopiperazine
KEGG reaction R12436

## Equation
L-Tryptophan + L-Histidine <=> Histidyltryptophyldiketopiperazine

## Compounds
L-Tryptophan (C00078, C11H12N2O2)
L-Histidine (C00135, C6H9N3O2)
Histidyltryptophyldiketopiperazine (C22162, C17H17N5O2)

## Pathways
Staurosporine biosynthesis (map00404)
Biosynthesis of secondary metabolites (map01110)

## Enzymes
(EC 6.3.2.-)

## Orthologs
histidyltryptophyldiketopiperazine synthetase (ROQA, K23888)

## Comment
unclear reaction
